A biosynthetic gene cluster
Organism: Pseudomonas costantinii (NCBI taxon 168469)
Biosynthetic class: NRPS, Type I (thioesterases taaE (Type I); release by macrolactonization)
Locus: HE967327.1. Evidence linking the locus to the compound: Knock-out studies
Annotation: completeness complete, quality questionable.

Genes, in cluster order
- mepC (CCJ67633.1; 479 aa, - strand): multidrug/solvent efflux pump outer membrane protein mepC. predicted role: transport
- CCJ67634.1 (293 aa, - strand): bacterial regulatory, luxR family protein
- CCJ67635.1 (565 aa, + strand): cyclic peptide transporter family protein. predicted role: transport
- taaA (CCJ67636.1; 3219 aa, + strand): TaaA. predicted role: biosynthetic; domain order Condensation_Starter - AMP-binding - PCP - Condensation_Dual - AMP-binding - PCP - Condensation_Dual - AMP-binding - PCP
- taaB (CCJ67637.1; 3280 aa, + strand): TaaB. role: scaffold biosynthesis (shown by knock-out); domain order Condensation_Dual - AMP-binding - PCP - Condensation_Dual - AMP-binding - PCP - Condensation_Dual - AMP-binding - PCP
- taaC (CCJ67638.1; 3322 aa, + strand): TaaC. predicted role: biosynthetic; domain order Condensation_Dual - AMP-binding - PCP - Condensation_Dual - AMP-binding - PCP - Condensation_Dual - AMP-binding - PCP
- taaD (CCJ67639.1; 3330 aa, + strand): TaaD. predicted role: biosynthetic; domain order PCP - Condensation_Dual - AMP-binding - PCP - Condensation_Dual - AMP-binding - PCP - Condensation_Dual - AMP-binding - PCP
- taaE (CCJ67640.1; 7052 aa, + strand): TaaE. predicted role: biosynthetic; domain order Condensation_Dual - AMP-binding - PCP - Condensation_Dual - AMP-binding - PCP - Condensation_Dual - AMP-binding - PCP - Condensation_LCL - AMP-binding - PCP - Condensation_LCL - AMP-binding - PCP - Condensation_Dual - AMP-binding - PCP - Thioesterase - Thioesterase
- macA (CCJ67641.1; 383 aa, + strand): macrolide-specific efflux protein macA. predicted role: transport
- macB (CCJ67642.1; 652 aa, + strand): macrolide export ATP-binding/permease protein MacB. predicted role: transport; EC 3.6.3.-

Assembly line
Module 1 on taaA (NRPS type1): condensation (Starter) - adenylation selecting threonine [Sequence-based prediction]
Module 2 on taaA (NRPS type1): condensation (DCL) - adenylation selecting proline [Sequence-based prediction]
Module 3 on taaA (NRPS type1): condensation (DCL) - adenylation selecting serine [Sequence-based prediction]
Module 4 on taaB (NRPS type1): condensation (DCL) - adenylation selecting leucine [Sequence-based prediction]
Module 5 on taaB (NRPS type1): condensation (DCL) - adenylation selecting valine [Sequence-based prediction]
Module 6 on taaB (NRPS type1): condensation (DCL) - adenylation selecting serine [Sequence-based prediction]
Module 7 on taaC (NRPS type1): condensation (DCL) - adenylation selecting leucine [Sequence-based prediction]
Module 8 on taaC (NRPS type1): condensation (DCL) - adenylation selecting valine [Sequence-based prediction]
Module 9 on taaC (NRPS type1): condensation (DCL) - adenylation selecting valine [Sequence-based prediction]
Module 10 on taaD (NRPS type1): condensation (DCL) - adenylation selecting glutamine [Sequence-based prediction]
Module 11 on taaD (NRPS type1): condensation (DCL) - adenylation selecting leucine [Sequence-based prediction]
Module 12 on taaD (NRPS type1): condensation - adenylation selecting valine [Sequence-based prediction]
Module 13 on taaE (NRPS type1): condensation (DCL) - adenylation selecting threonine [Sequence-based prediction]
Module 14 on taaE (NRPS type1): condensation (DCL) - adenylation selecting threonine [Sequence-based prediction]
Module 15 on taaE (NRPS type1): condensation (DCL) - adenylation selecting leucine [Sequence-based prediction]
Module 16 on taaE (NRPS type1): condensation (LCL) - adenylation selecting homoserine [Structure-based inference]
Module 17 on taaE (NRPS type1): condensation (LCL) - adenylation selecting 2,4-diaminobutyric acid [Sequence-based prediction]
Module 18 on taaE (NRPS type1): condensation (DCL) - adenylation selecting lysine [Sequence-based prediction]

References: PMID 24222604, PMID 22031037, PMID 17244491, PMID 15165142

This cluster makes tolaasin I, tolaasin F (MIBiG BGC0000447).

Compounds
- tolaasin I: C94H163N21O25, 1986.2129 Da; SMILES CCCCCC(CC(=O)N/C(=C\C)/C(=O)N1CCC[C@@H]1C(=O)N[C@@H](CO)C(=O)N[C@@H](CC(C)C)C(=O)N[C@H](C(C)C)C(=O)N[C@H](CO)C(=O)N[C@H](CC(C)C)C(=O)N[C@H](C(C)C)C(=O)N[C@@H](C(C)C)C(=O)N[C@H](CCC(=O)N)C(=O)N[C@@H](CC(C)C)C(=O)N[C@H](C(C)C)C(=O)N/C(=C\C)/C(=O)N[C@@H]2[C@H](OC(=O)[C@@H](NC(=O)[C@H](NC(=O)[C@@H](NC(=O)[C@@H](NC2=O)[C@@H](C)CC)CCO)CCN)CCCCN)C)O; bioactivity: antifungal; database ids pubchem:44559556, chemspider:23327101
- tolaasin F: C94H163N21O25, 1986.2129 Da; SMILES O=C(N[C@@H](C(N[C@@H](CC(C)C)C(N[C@H](C(N1)=O)CCO)=O)=O)[C@@H](C)OC([C@H](CCCCN)NC([C@H]1CCN)=O)=O)/C(NC([C@@H](C(C)C)NC([C@H](CC(C)C)NC([C@@H](CCC(N)=O)NC([C@@H](C(C)C)NC([C@@H](C(C)C)NC([C@@H](CC(C)C)NC([C@@H](CO)NC([C@@H](C(C)C)NC([C@@H](CC(C)C)NC([C@@H](CO)NC([C@H]2N(C(/C(NC(CC(CCCCC)O)=O)=C/C)=O)CCC2)=O)=O)=O)=O)=O)=O)=O)=O)=O)=O)=O)=C/C; bioactivity: antifungal